The serotonin system in autism spectrum disorder: from biomarker to animal models
The serotonin system in autism spectrum disorder: from biomarker to animal models. Christopher L. Muller, et al. Neuroscience. ;321:24-41. PMC4824539, F1

This cartoon depicts the serotonin synthesis, release, reuptake, and degradation, as well as the canonical roles of a subset of serotonin receptors. TPH = tryptophan hydroxylase. AADC = aromatic acid decarboxylase. VMAT = vesicular monoamine transporter. SERT = serotonin transporter. MAO = monoamine oxidase. 5HT1-7 = serotonin receptor subgroups (oval shape) and individual receptors (goblet shape). Figure created using Ingenuity Pathway Analysis (Qiagen, Valencia, CA).
